BTB/POZ domain-containing protein 13 (germ cell-less protein-like 1)
KEGG ortholog K10485
Symbol: BTBD13, GMCL1, GCL

Functional classification
- KEGG Orthology (KO) > Brite Hierarchies > Protein families: genetic information processing > Ubiquitin system
- Ubiquitin system > Ubiquitin ligases (E3) > Multi subunit Ring-finger type E3 > Cul3 complex > Adoptor and target recognizing subunit (BTB)

Genes in model organisms
- Homo sapiens (human): GMCL1, GMCL2
- Mus musculus (house mouse): Gmcl1
- Drosophila melanogaster (fruit fly): gcl
- Caenorhabditis elegans (nematode): gcl-1
- Rattus norvegicus (rat): Gmcl1
- Danio rerio (zebrafish): gmcl1

References
- Gjerstorff MF et al. GAGE cancer-germline antigens are recruited to the nuclear envelope by germ cell-less (GCL). PLoS One 7:e45819 (2012) PMID:23029259
